8-Oxo-dGTP (cpd21206) in ModelSEED biochemistry

formula C10H11N5O14P3, charge -5, mass 523.0; SMILES Nc1nc2c([n-]c(=O)n2[C@H]2C[C@H](O)[C@@H](COP(=O)([O-])OP(=O)([O-])OP(=O)([O-])[O-])O2)c(=O)[nH]1; InChIKey FCFXDIAPAZDDGH-VPENINKCSA-I

Synonyms: 2'-deoxy-7,8-dihydro-8-oxo-guanosine 5'-triphosphate; 2'-deoxy-8-oxo-5'-O-({[(phosphonatooxy)phosphinato]oxy}phosphinato)-7,8-dihydroguanosine; 2'-deoxy-8-oxo-7,8-dihydroguanosine 5'-triphosphate; 7,8-dihydro-8-oxo-2'-dGTP; 8-Oxo-7,8-dihydro-2'-deoxyguanosine 5'-triphosphate; 8-Oxodeoxyguanosine triphosphate; 8-hydroxy-dGTP; 8-hydroxydeoxyguanosine 5'-triphosphate

KEGG C19967; MetaCyc 8-HYDROXYDEOXYGUANOSINE-5-TRIPHOSPHAT, 8-Oxo-dGTP, 8-hydroxy-dGTP; ChEBI 77896

Formed in:
- dGTP + 2 Hydrogen oxide => H2O + H+ + 8-Oxo-dGTP (rxn57214)
Consumed in:
- H2O + 8-Oxo-dGTP => PPi + 8-Oxo-dGMP (rxn16673, EC 3.6.1.55)
- H2O + 8-Oxo-dGTP => Phosphate + H+ + 8-Oxo-dGDP (rxn54771)
- 2 H2O + 8-Oxo-dGTP => 2 Phosphate + H+ + 8-Oxo-dGMP (rxn55761)